Organisms with evidence: Arabidopsis thaliana
Source: PlantCyc 17.0

Steps:
1. a tetrahydrofolate + n-1 H2O => 5,6,7,8-tetrahydrofolate + n-1 L-glutamate (EC 3.4.19.9)
   enzyme: gamma-glutamyl hydrolase [Arabidopsis thaliana], encoded by AT1G78660; located in vacuole; evidence: PMID 15961386. Note: Arabidopsis contains three genes coding for γ-folylpolyglutamate hydrolase that are tandemly arranged on chromosome 1. The cDNA encoding γ-folylpolyglutamate hydrolase (GGH1) has been identified and characterized in Arabidopsis thaliana. GGH1 (AT1G78660) acts as an endopeptidase that cleaves pentaglutamates forming mainly di- and triglutamates and is also active towards p-aminobenzoyl pentaglutamates. The enzyme is discussed to complement another γ-folylpolyglutamate hydrolase, i.e. GGH2 which acts preferably on diglutamates to form monoglutamates. The molecular function was confirmed by recombinant expression of the protein in E. coli.
   enzyme: folylpolyglutamate γ-glutamyl hydrolase [Glycine max], encoded by GGH; evidence: PMID 8912628. Note: The gene encoding γ-glutamyl hydrolase from Glycine max (soybean plant) was found by homology to the rat sequence. The gene is expressed only in young plants (less than two weeks old), and the protein is found throughout the plant in all actively growing tissue. The role of this enzyme in the plant has not been investigated. Preliminary sequence analysis suggests that the gene encodes a hydrophobic signal peptide.
   enzyme: folylpolyglutamate gamma-glutamyl hydrolase [Arabidopsis thaliana], gene not recorded; located in vacuole; evidence: PMID 15961386. Note: Arabidopsis contains three genes coding for γ-folylpolyglutamate hydrolase that are tandemly arranged on chromosome 1. The cDNA encoding γ-folylpolyglutamate hydrolase (GGH2) has been identified and characterized in Arabidopsis thaliana. GGH2 (AT1G78680) acts as an endopeptidase that cleaves pentaglutamates forming mainly monoglutamates and is also active towards p-aminobenzoyl pentaglutamates. The enzyme is discussed to complement another γ-folylpolyglutamate hydrolase, i.e. GGH1 which provides preferably di- and triglutamates which are substrates for GGH2. The molecular function was confirmed by recombinant expression of the protein in E. coli.
   follows step 2
2. a folylpolyglutamate₍ₙ₎ + L-glutamate + ATP => a folylpolyglutamate₍ₙ₎ + phosphate + ADP (EC 6.3.2.17)
   enzyme: folylpolyglutamate synthase [Arabidopsis thaliana], encoded by AT3G55630; located in cytosol; evidence: PMID 11752472. Note: The Arabidopsis genome was searched for sequences similar to dihydrofolate synthetase/folylpolyglutamate synthetase (DHFS/FPGS) signatures and four cDNA's were retrieved. The molecular functions of the cDNA's were tested by functional complementing mutant yeasts defect in either DHFS or FPGS activity. Protein extracts from the complemented yeast were used to confirm the specific function of the enzyme in vitro. Three cDNA's encoded for folylpolyglutamate synthetase activity (FPGS) but did not exhibit any dihydrofolate synthetase activity (DHFS). Interestingly, in contrast to any other FPGS analyzed in other organisms, Arabidopsis has a set of FPGS's, which not only have different subcellular locations but are encoded by three different genes. One of them, named AtDFD (At3g55630), encoded for the FPGS located in the cytosol catalyzing the addition of glutamyl residues to the different tetrafolate derivatives. The fact that each compartment of the cell possesses its own, probably transcriptional regulated FPGS supports the view that the unconjugated form of tetrahydrofolate (THF) may represent the transport form of THF which has to be distributed between mitochondria (origin of THF), cytosol and chloroplasts. The FPGS in generating the polyglutamylated isoforms prevent the transport of those different derivatives and process their cell-compartment-dependent biosynthesis.
   enzyme: folylpolyglutamate synthase [Arabidopsis thaliana], encoded by AT5G05980; located in chloroplast stroma; evidence: PMID 11752472. Note: The Arabidopsis genome was searched for sequences similar to dihydrofolate synthetase/folylpolyglutamate synthetase (DHFS/FPGS) signatures and four cDNA's were retrieved. The molecular functions of the cDNA's were tested by functional complementing mutant yeasts defect in either DHFS or FPGS activity. Protein extracts from the complemented yeast were used to confirm the specific function of the enzyme in vitro. Three cDNA's encoded for folylpolyglutamate synthetase activity (FPGS) but did not exhibit any dihydrofolate synthetase activity (DHFS). Interestingly, in contrast to any other FPGS analyzed in other organisms, Arabidopsis has a set of FPGS's, which not only have different subcellular locations but are encoded by three different genes. One of them, named AtDFB (At5g05980), encoded for the FPGS located in the stroma of chloroplasts catalyzing the addition of glutamyl residues to the different tetrafolate derivatives. The fact that each compartment of the cell possesses its own, probably transcriptional regulated FPGS supports the view that the unconjugated form of tetrahydrofolate (THF) may represent the transport form of THF which has to be distributed between mitochondria (origin of THF), cytosol and chloroplasts. The FPGS in generating the polyglutamylated isoforms prevent the transport of those different derivatives and process their cell-compartment-dependent biosynthesis.

Genes (4): AT1G78660, GGH, AT3G55630, AT5G05980

Pathway name: folate polyglutamylation II

Identifier: PWY-2161B-PMN
Pathway class: Folate Biosynthesis
Linked pathways: tetrahydrofolate biosynthesis II
References: PMID 11337394, 11960743, 11310973, 15961386, 11752472, 8912628

Summary:
General background: Folates represent key compounds involved in one-carbon metabolism including the biosynthesis of methionine, purines, thymidylate and panthotenate [PMID 11337394]. In general, tetrahydrofolates have a γ-linked polyglutamyl tail with up to seven residues linked to the first glutamate which are subject to ongoing synthesis and turnover [PMID 11960743]. The polyglutamyl tail has been discussed as critical pre-condition for enzyme activity; whereas in contrast to that most carriers prefer monoglutamates [PMID 11310973] About the pathway: There are two enzymes involved in this pathway, the folylpolyglutamate synthase that catalyzes the conversion of folates to polyglutamates and the γ-glutamyl hydrolase (also referred to as pteroyl-γ-glutamyl hydrolase that catalyzes the opposite reaction. Both folypolylglutamate synthase and γ-glutamyl hydrolase exist in Arabidopsis as small gene families. Three cDNA's encoded for folylpolyglutamate synthetase activity (FPGS) but did not exhibit any dihydrofolate synthetase activity (DHFS). The FPGS in generating the polyglutamylated isoforms prevent the transport of unconjugated tetrahydrofolates and process their cell-compartment-dependent biosynthesis [PMID 11752472]. The γ-glutamyl hydrolase has been shown to exist in Arabidopsis in a small family of genes that are tandemly arranged on chromosome 1. Two out of those three genes encoding for the hydrolase have been recombinant expressed and partially characterized in E. coli. They differ in terms of their cleavage pattern indicating that they may complement each other in hydrolyzing the polyglutamyl tail in vivo [PMID 15961386]. It is also interesting to notice the finding that folate deglutamylation may occur extracellularly in plants although the physiological meaning remains to be determined [PMID 8912628].
